Prostaglandin J2 <=> Delta-12-Prostaglandin J2
KEGG reaction R05058

[Equation]
Prostaglandin J2 <=> Delta-12-Prostaglandin J2

[Compounds]
Prostaglandin J2 (C05957, C20H30O4)
Delta-12-Prostaglandin J2 (C05958, C20H30O4)

[Substrate-product pairs]
Prostaglandin J2 / Delta-12-Prostaglandin J2 (RC01259)

[Pathways]
Arachidonic acid metabolism (map00590)
Metabolic pathways (map01100)
